Cobalamin regulon
Fervidobacterium nodosum Rt17-B1, RegPrecise 3

Biological process: Cobalamin biosynthesis
Effector: Adenosylcobalamin
Regulator family: RF00174
Regulog: Cobalamin - Thermotogales
Regulator type: RNA regulatory element
Size: 14 genes in 3 operons
Method: comparative genomics reconstruction; positions are relative to the first gene's start codon

Regulated operons:
- sucC-sucD-Fnod_1380. Element: ATATTCCAAACTGCG... at -261 (score 122.2). Genes: sucC (Fnod_1378): Succinyl-CoA ligase [ADP-forming] beta chain (EC 6.2.1.5); sucD (Fnod_1379): Succinyl-CoA ligase [ADP-forming] alpha chain (EC 6.2.1.5); Fnod_1380: Predicted transmembrane protein.
- cobT-cobU-Fnod_1367-cobS-cbiP-cbiB-cobD-Fnod_1372-btuR. Element: AAAAACAAACCGAAT... at -265 (score 99.6). Genes: cobT (Fnod_1365): Nicotinate-nucleotide--dimethylbenzimidazole phosphoribosyltransferase (EC 2.4.2.21); cobU (Fnod_1366): Adenosylcobinamide-phosphate guanylyltransferase (EC 2.7.7.62); Fnod_1367: Putative xylose isomerase domain protein; cobS (Fnod_1368): Cobalamin synthase; cbiP (Fnod_1369): Cobyric acid synthase; cbiB (Fnod_1370): Adenosylcobinamide-phosphate synthase; cobD (Fnod_1371): L-threonine 3-O-phosphate decarboxylase (EC 4.1.1.81); Fnod_1372: Putative ATP binding protein; btuR (Fnod_1373): Cob(I)alamin adenosyltransferase (EC 2.5.1.17).
- btuF-btuC. Element: AATAAACCTCCCTTT... at -231 (score 96.8). Genes: btuF (Fnod_0257): Vitamin B12 ABC transporter, B12-binding component BtuF; btuC (Fnod_0256): Vitamin B12 ABC transporter, permease component BtuC.
